Regulon: Cobalamin regulon
Species: Agrobacterium tumefaciens str. C58 (Cereon)
Database: RegPrecise 3
Biological process: Cobalamin biosynthesis
Effector: Adenosylcobalamin
Regulator family: RF00174
Regulog: Cobalamin - Rhizobiales
Regulator type: RNA regulatory element
Size: 18 genes in 6 operons
Method: comparative genomics reconstruction; positions are relative to the first gene's start codon

Regulated operons:
Operon btuF-btuC-btuD
  Element: CCTTATGTGAGAAAG... at -394 (score 114.4)
  btuF (Atu3396): Vitamin B12 ABC transporter, B12-binding component BtuF
  btuC (Atu3395): Vitamin B12 ABC transporter, permease component BtuC
  btuD (Atu3394): Vitamin B12 ABC transporter, ATPase component BtuD
Operon bluB
  Element: CCCATAGCTTCTCCG... at -310 (score 105.7)
  bluB (Atu1654): Cobalamin biosynthesis protein BluB @ 5,6-dimethylbenzimidazole synthase, flavin destructase family
Operon cbtB-cbtA
  Element: GATAACATGTCCGTG... at -388 (score 122.3)
  cbtB (Atu0883): Putative cobalt transporter, subunit CbtB
  cbtA (Atu0884): Predicted cobalt transporter CbtA
Operon cfrX-cobW-cobN-cobG-cbiC-cbiL-cbiH
  Element: CTAAGGGTAAGGGAC... at -304 (score 129.9)
  cfrX (Atu2806): Predicted metal-binding protein
  cobW (Atu2805): CobW GTPase involved in cobalt insertion for B12 biosynthesis
  cobN (Atu2804): CobN component of cobalt chelatase involved in B12 biosynthesis
  cobG (Atu2803): Cobalamin biosynthesis protein CobG
  cbiC (Atu2802): Cobalt-precorrin-8x methylmutase (EC 5.4.1.2)
  cbiL (Atu2801): Cobalt-precorrin-2 C20-methyltransferase (EC 2.1.1.130)
  cbiH (Atu2800): Cobalt-precorrin-3b C17-methyltransferase
Operon nrdH-nrdI-nrdE-nrdF
  Element: CTATATGTGGTGTTC... at -531 (score 126.6)
  nrdH (Atu0068): Glutaredoxin-like protein NrdH, required for reduction of Ribonucleotide reductase class Ib
  nrdI (Atu0069): Ribonucleotide reduction protein NrdI
  nrdE (Atu0070): Ribonucleotide reductase of class Ib (aerobic), alpha subunit (EC 1.17.4.1)
  nrdF (Atu0071): Ribonucleotide reductase of class Ib (aerobic), beta subunit (EC 1.17.4.1)
Operon achX
  Element: CATTGGTTAGCCATC... at -305 (score 132.7)
  achX (Atu3826): acyl-CoA hydrolase
